monomethylarsonic acid (part 4 of 5)
Mus musculus, Comparative Toxicogenomics Database, MeSH C020300

- [sodium arsenate co-treated with sodium arsenite co-treated with monomethylarsonic acid co-treated with Cacodylic Acid] results in decreased expression of MT-RNR1 mRNA (PMID 34876320)
- [sodium arsenate co-treated with sodium arsenite co-treated with monomethylarsonic acid co-treated with Cacodylic Acid] results in decreased expression of MT-RNR2 mRNA (PMID 34876320)
- [sodium arsenate co-treated with sodium arsenite co-treated with monomethylarsonic acid co-treated with Cacodylic Acid] results in increased expression of MVD mRNA (PMID 34876320)
- [sodium arsenate co-treated with sodium arsenite co-treated with monomethylarsonic acid co-treated with Cacodylic Acid] results in increased expression of MVK mRNA (PMID 34876320)
- [sodium arsenate co-treated with sodium arsenite co-treated with monomethylarsonic acid co-treated with Cacodylic Acid] results in decreased expression of MX1 mRNA (PMID 34876320)
- [sodium arsenate co-treated with sodium arsenite co-treated with monomethylarsonic acid co-treated with Cacodylic Acid] results in increased expression of MXD3 mRNA (PMID 34876320)
- [sodium arsenate co-treated with sodium arsenite co-treated with monomethylarsonic acid co-treated with Cacodylic Acid] results in increased expression of MYBL1 mRNA (PMID 34876320)
- [sodium arsenate co-treated with sodium arsenite co-treated with monomethylarsonic acid co-treated with Cacodylic Acid] results in increased expression of MYO1G mRNA (PMID 34876320)
- [sodium arsenate co-treated with sodium arsenite co-treated with monomethylarsonic acid co-treated with Cacodylic Acid] results in decreased expression of MYOT mRNA (PMID 34876320)
- [sodium arsenate co-treated with sodium arsenite co-treated with monomethylarsonic acid co-treated with Cacodylic Acid] results in increased expression of MZB1 mRNA (PMID 34876320)
- [sodium arsenate co-treated with sodium arsenite co-treated with monomethylarsonic acid co-treated with Cacodylic Acid] results in increased expression of NAALADL1 mRNA (PMID 34876320)
- [sodium arsenate co-treated with sodium arsenite co-treated with monomethylarsonic acid co-treated with Cacodylic Acid] results in increased expression of NAPSA mRNA (PMID 34876320)
- [sodium arsenate co-treated with sodium arsenite co-treated with monomethylarsonic acid co-treated with Cacodylic Acid] results in increased expression of NCF1 mRNA (PMID 34876320)
- [sodium arsenate co-treated with sodium arsenite co-treated with monomethylarsonic acid co-treated with Cacodylic Acid] results in increased expression of NCMAP mRNA (PMID 34876320)
- [sodium arsenate co-treated with sodium arsenite co-treated with monomethylarsonic acid co-treated with Cacodylic Acid] results in increased expression of NDRG1 mRNA (PMID 34876320)
- [sodium arsenate co-treated with sodium arsenite co-treated with monomethylarsonic acid co-treated with Cacodylic Acid] results in increased expression of NDST3 mRNA (PMID 34876320)
- [sodium arsenate co-treated with sodium arsenite co-treated with monomethylarsonic acid co-treated with Cacodylic Acid] results in decreased expression of NEAT1 mRNA (PMID 34876320)
- [sodium arsenate co-treated with sodium arsenite co-treated with monomethylarsonic acid co-treated with Cacodylic Acid] results in increased expression of NEB mRNA (PMID 34876320)
- [sodium arsenate co-treated with sodium arsenite co-treated with monomethylarsonic acid co-treated with Cacodylic Acid] results in increased expression of NECTIN1 mRNA (PMID 34876320)
- [NFE2L1 protein alternative form results in decreased methylation of arsenite] which results in decreased abundance of monomethylarsonic acid (PMID 28549828)
- [sodium arsenate co-treated with sodium arsenite co-treated with monomethylarsonic acid co-treated with Cacodylic Acid] results in decreased expression of NFIL3 mRNA (PMID 34876320)
- [sodium arsenate co-treated with sodium arsenite co-treated with monomethylarsonic acid co-treated with Cacodylic Acid] results in decreased expression of NIBAN3 mRNA (PMID 34876320)
- [sodium arsenate co-treated with sodium arsenite co-treated with monomethylarsonic acid co-treated with Cacodylic Acid] results in increased expression of NIPAL4 mRNA (PMID 34876320)
- [sodium arsenate co-treated with sodium arsenite co-treated with monomethylarsonic acid co-treated with Cacodylic Acid] results in decreased expression of NLRP9B mRNA (PMID 34876320)
- [sodium arsenate co-treated with sodium arsenite co-treated with monomethylarsonic acid co-treated with Cacodylic Acid] results in increased expression of NMU mRNA (PMID 34876320)
- [sodium arsenate co-treated with sodium arsenite co-treated with monomethylarsonic acid co-treated with Cacodylic Acid] results in decreased expression of NOCT mRNA (PMID 34876320)
- [sodium arsenate co-treated with sodium arsenite co-treated with monomethylarsonic acid co-treated with Cacodylic Acid] results in increased expression of NOMO1 mRNA (PMID 34876320)
- [sodium arsenate co-treated with sodium arsenite co-treated with monomethylarsonic acid co-treated with Cacodylic Acid] results in decreased expression of NPAS4 mRNA (PMID 34876320)
- [sodium arsenate co-treated with sodium arsenite co-treated with monomethylarsonic acid co-treated with Cacodylic Acid] results in increased expression of NPFFR1 mRNA (PMID 34876320)
- [sodium arsenate co-treated with sodium arsenite co-treated with monomethylarsonic acid co-treated with Cacodylic Acid] results in decreased expression of NR0B2 mRNA (PMID 34876320)
- [sodium arsenate co-treated with sodium arsenite co-treated with monomethylarsonic acid co-treated with Cacodylic Acid] results in decreased expression of NT5E mRNA (PMID 34876320)
- [sodium arsenate co-treated with sodium arsenite co-treated with monomethylarsonic acid co-treated with Cacodylic Acid] results in increased expression of NUGGC mRNA (PMID 34876320)
- [sodium arsenate co-treated with sodium arsenite co-treated with monomethylarsonic acid co-treated with Cacodylic Acid] results in increased expression of NXPE3 mRNA (PMID 34876320)
- [sodium arsenate co-treated with sodium arsenite co-treated with monomethylarsonic acid co-treated with Cacodylic Acid] results in increased expression of NXPE4 mRNA (PMID 34876320)
- [sodium arsenate co-treated with sodium arsenite co-treated with monomethylarsonic acid co-treated with Cacodylic Acid] results in decreased expression of NYX mRNA (PMID 34876320)
- [sodium arsenate co-treated with sodium arsenite co-treated with monomethylarsonic acid co-treated with Cacodylic Acid] results in decreased expression of OAS2 mRNA (PMID 34876320)
- [sodium arsenate co-treated with sodium arsenite co-treated with monomethylarsonic acid co-treated with Cacodylic Acid] results in decreased expression of OR10J2 mRNA (PMID 34876320)
- [sodium arsenate co-treated with sodium arsenite co-treated with monomethylarsonic acid co-treated with Cacodylic Acid] results in increased expression of OSR2 mRNA (PMID 34876320)
- [sodium arsenate co-treated with sodium arsenite co-treated with monomethylarsonic acid co-treated with Cacodylic Acid] results in increased expression of OXCT2A mRNA (PMID 34876320)
- [sodium arsenate co-treated with sodium arsenite co-treated with monomethylarsonic acid co-treated with Cacodylic Acid] results in increased expression of P2RY10 mRNA (PMID 34876320)
- [sodium arsenate co-treated with sodium arsenite co-treated with monomethylarsonic acid co-treated with Cacodylic Acid] results in decreased expression of P4HA1 mRNA (PMID 34876320)
- [sodium arsenate co-treated with sodium arsenite co-treated with monomethylarsonic acid co-treated with Cacodylic Acid] results in increased expression of PARVG mRNA (PMID 34876320)
- [sodium arsenate co-treated with sodium arsenite co-treated with monomethylarsonic acid co-treated with Cacodylic Acid] results in increased expression of PAX5 mRNA (PMID 34876320)
- [sodium arsenate co-treated with sodium arsenite co-treated with monomethylarsonic acid co-treated with Cacodylic Acid] results in decreased expression of PAX6 mRNA (PMID 34876320)
- [sodium arsenate co-treated with sodium arsenite co-treated with monomethylarsonic acid co-treated with Cacodylic Acid] results in increased expression of PBP2 mRNA (PMID 34876320)
- [sodium arsenate co-treated with sodium arsenite co-treated with monomethylarsonic acid co-treated with Cacodylic Acid] results in increased expression of PCDH15 mRNA (PMID 34876320)
- [sodium arsenate co-treated with sodium arsenite co-treated with monomethylarsonic acid co-treated with Cacodylic Acid] results in increased expression of PCDHB9 mRNA (PMID 34876320)
- [sodium arsenate co-treated with sodium arsenite co-treated with monomethylarsonic acid co-treated with Cacodylic Acid] results in increased expression of PCDHGB1 mRNA (PMID 34876320)
- [sodium arsenate co-treated with sodium arsenite co-treated with monomethylarsonic acid co-treated with Cacodylic Acid] results in increased expression of PCED1B mRNA (PMID 34876320)
- [sodium arsenate co-treated with sodium arsenite co-treated with monomethylarsonic acid co-treated with Cacodylic Acid] results in increased expression of PCSK9 mRNA (PMID 34876320)
- [sodium arsenate co-treated with sodium arsenite co-treated with monomethylarsonic acid co-treated with Cacodylic Acid] results in decreased expression of PHLDA1 mRNA (PMID 34876320)
- [sodium arsenate co-treated with sodium arsenite co-treated with monomethylarsonic acid co-treated with Cacodylic Acid] results in increased expression of PITX1 mRNA (PMID 34876320)
- [sodium arsenate co-treated with sodium arsenite co-treated with monomethylarsonic acid co-treated with Cacodylic Acid] results in decreased expression of PLA2G2A mRNA (PMID 34876320)
- [sodium arsenate co-treated with sodium arsenite co-treated with monomethylarsonic acid co-treated with Cacodylic Acid] results in increased expression of PLA2G2D mRNA (PMID 34876320)
- [sodium arsenate co-treated with sodium arsenite co-treated with monomethylarsonic acid co-treated with Cacodylic Acid] results in increased expression of PLA2G4F mRNA (PMID 34876320)
- [sodium arsenate co-treated with sodium arsenite co-treated with monomethylarsonic acid co-treated with Cacodylic Acid] results in decreased expression of PLAUR mRNA (PMID 34876320)
- [sodium arsenate co-treated with sodium arsenite co-treated with monomethylarsonic acid co-treated with Cacodylic Acid] results in decreased expression of PLB1 mRNA (PMID 34876320)
- [sodium arsenate co-treated with sodium arsenite co-treated with monomethylarsonic acid co-treated with Cacodylic Acid] results in increased expression of PLD4 mRNA (PMID 34876320)
- [sodium arsenate co-treated with sodium arsenite co-treated with monomethylarsonic acid co-treated with Cacodylic Acid] results in increased expression of PLEK mRNA (PMID 34876320)
- [sodium arsenate co-treated with sodium arsenite co-treated with monomethylarsonic acid co-treated with Cacodylic Acid] results in decreased expression of PLEKHG4 mRNA (PMID 34876320)
- [sodium arsenate co-treated with sodium arsenite co-treated with monomethylarsonic acid co-treated with Cacodylic Acid] results in decreased expression of PLET1 mRNA (PMID 34876320)
- [sodium arsenate co-treated with sodium arsenite co-treated with monomethylarsonic acid co-treated with Cacodylic Acid] results in decreased expression of PLET1OS mRNA (PMID 34876320)
- [sodium arsenate co-treated with sodium arsenite co-treated with monomethylarsonic acid co-treated with Cacodylic Acid] results in decreased expression of PLK3 mRNA (PMID 34876320)
- [sodium arsenate co-treated with sodium arsenite co-treated with monomethylarsonic acid co-treated with Cacodylic Acid] results in increased expression of PLXNC1 mRNA (PMID 34876320)
- [sodium arsenate co-treated with sodium arsenite co-treated with monomethylarsonic acid co-treated with Cacodylic Acid] results in decreased expression of PMAIP1 mRNA (PMID 34876320)
- [sodium arsenate co-treated with sodium arsenite co-treated with monomethylarsonic acid co-treated with Cacodylic Acid] results in decreased expression of PNPLA1 mRNA (PMID 34876320)
- [sodium arsenate co-treated with sodium arsenite co-treated with monomethylarsonic acid co-treated with Cacodylic Acid] results in decreased expression of PNPLA3 mRNA (PMID 34876320)
- [sodium arsenate co-treated with sodium arsenite co-treated with monomethylarsonic acid co-treated with Cacodylic Acid] results in increased expression of POU2AF1 mRNA (PMID 34876320)
- [sodium arsenate co-treated with sodium arsenite co-treated with monomethylarsonic acid co-treated with Cacodylic Acid] results in increased expression of POU2F2 mRNA (PMID 34876320)
- [sodium arsenate co-treated with sodium arsenite co-treated with monomethylarsonic acid co-treated with Cacodylic Acid] results in increased expression of PPP1R16B mRNA (PMID 34876320)
- [sodium arsenate co-treated with sodium arsenite co-treated with monomethylarsonic acid co-treated with Cacodylic Acid] results in increased expression of PRAMEL34 mRNA (PMID 34876320)
- [sodium arsenate co-treated with sodium arsenite co-treated with monomethylarsonic acid co-treated with Cacodylic Acid] results in increased expression of PRR5L mRNA (PMID 34876320)
- [sodium arsenate co-treated with sodium arsenite co-treated with monomethylarsonic acid co-treated with Cacodylic Acid] results in decreased expression of PRSS16 mRNA (PMID 34876320)
- [sodium arsenate co-treated with sodium arsenite co-treated with monomethylarsonic acid co-treated with Cacodylic Acid] results in increased expression of PTGFR mRNA (PMID 34876320)
- [sodium arsenate co-treated with sodium arsenite co-treated with monomethylarsonic acid co-treated with Cacodylic Acid] results in increased expression of PTPN7 mRNA (PMID 34876320)
- [sodium arsenate co-treated with sodium arsenite co-treated with monomethylarsonic acid co-treated with Cacodylic Acid] results in increased expression of PTPRC mRNA (PMID 34876320)
- [sodium arsenate co-treated with sodium arsenite co-treated with monomethylarsonic acid co-treated with Cacodylic Acid] results in increased expression of PTPRCAP mRNA (PMID 34876320)
- [sodium arsenate co-treated with sodium arsenite co-treated with monomethylarsonic acid co-treated with Cacodylic Acid] results in increased expression of QRFPR mRNA (PMID 34876320)
- [sodium arsenate co-treated with sodium arsenite co-treated with monomethylarsonic acid co-treated with Cacodylic Acid] results in increased expression of RAB33A mRNA (PMID 34876320)
- [sodium arsenate co-treated with sodium arsenite co-treated with monomethylarsonic acid co-treated with Cacodylic Acid] results in decreased expression of RAD51C mRNA (PMID 34876320)
- [sodium arsenate co-treated with sodium arsenite co-treated with monomethylarsonic acid co-treated with Cacodylic Acid] results in decreased expression of RADX mRNA (PMID 34876320)
- [sodium arsenate co-treated with sodium arsenite co-treated with monomethylarsonic acid co-treated with Cacodylic Acid] results in increased expression of RASAL3 mRNA (PMID 34876320)
- [sodium arsenate co-treated with sodium arsenite co-treated with monomethylarsonic acid co-treated with Cacodylic Acid] results in increased expression of RASD1 mRNA (PMID 34876320)
- [sodium arsenate co-treated with sodium arsenite co-treated with monomethylarsonic acid co-treated with Cacodylic Acid] results in increased expression of RASGRP3 mRNA (PMID 34876320)
- [sodium arsenate co-treated with sodium arsenite co-treated with monomethylarsonic acid co-treated with Cacodylic Acid] results in decreased expression of RASL11A mRNA (PMID 34876320)
- [sodium arsenate co-treated with sodium arsenite co-treated with monomethylarsonic acid co-treated with Cacodylic Acid] results in decreased expression of RDH16 mRNA (PMID 34876320)
- [sodium arsenate co-treated with sodium arsenite co-treated with monomethylarsonic acid co-treated with Cacodylic Acid] results in decreased expression of RDH16F2 mRNA (PMID 34876320)
- [sodium arsenate co-treated with sodium arsenite co-treated with monomethylarsonic acid co-treated with Cacodylic Acid] results in decreased expression of REC114 mRNA (PMID 34876320)
- [sodium arsenate co-treated with sodium arsenite co-treated with monomethylarsonic acid co-treated with Cacodylic Acid] results in decreased expression of REC8 mRNA (PMID 34876320)
- [sodium arsenate co-treated with sodium arsenite co-treated with monomethylarsonic acid co-treated with Cacodylic Acid] results in increased expression of REEP6 mRNA (PMID 34876320)
- [sodium arsenate co-treated with sodium arsenite co-treated with monomethylarsonic acid co-treated with Cacodylic Acid] results in decreased expression of REG2 mRNA (PMID 34876320)
- [sodium arsenate co-treated with sodium arsenite co-treated with monomethylarsonic acid co-treated with Cacodylic Acid] results in increased expression of REG3B mRNA (PMID 34876320)
- [sodium arsenate co-treated with sodium arsenite co-treated with monomethylarsonic acid co-treated with Cacodylic Acid] results in increased expression of REG3G mRNA (PMID 34876320)
- [sodium arsenate co-treated with sodium arsenite co-treated with monomethylarsonic acid co-treated with Cacodylic Acid] results in decreased expression of RELL2 mRNA (PMID 34876320)
- [sodium arsenate co-treated with sodium arsenite co-treated with monomethylarsonic acid co-treated with Cacodylic Acid] results in increased expression of RETNLA mRNA (PMID 34876320)
- [sodium arsenate co-treated with sodium arsenite co-treated with monomethylarsonic acid co-treated with Cacodylic Acid] results in decreased expression of RGL3 mRNA (PMID 34876320)
- [sodium arsenate co-treated with sodium arsenite co-treated with monomethylarsonic acid co-treated with Cacodylic Acid] results in decreased expression of RGS1 mRNA (PMID 34876320)
- [sodium arsenate co-treated with sodium arsenite co-treated with monomethylarsonic acid co-treated with Cacodylic Acid] results in increased expression of RHOH mRNA (PMID 34876320)
- [sodium arsenate co-treated with sodium arsenite co-treated with monomethylarsonic acid co-treated with Cacodylic Acid] results in decreased expression of RIPK3 mRNA (PMID 34876320)
- [sodium arsenate co-treated with sodium arsenite co-treated with monomethylarsonic acid co-treated with Cacodylic Acid] results in increased expression of RIPOR2 mRNA (PMID 34876320)
- [sodium arsenate co-treated with sodium arsenite co-treated with monomethylarsonic acid co-treated with Cacodylic Acid] results in increased expression of RNASE6 mRNA (PMID 34876320)
- [sodium arsenate co-treated with sodium arsenite co-treated with monomethylarsonic acid co-treated with Cacodylic Acid] results in decreased expression of RNF225 mRNA (PMID 34876320)
- [sodium arsenate co-treated with sodium arsenite co-treated with monomethylarsonic acid co-treated with Cacodylic Acid] results in decreased expression of RNF24 mRNA (PMID 34876320)
- [sodium arsenate co-treated with sodium arsenite co-treated with monomethylarsonic acid co-treated with Cacodylic Acid] results in increased expression of ROS1 mRNA (PMID 34876320)
- [sodium arsenate co-treated with sodium arsenite co-treated with monomethylarsonic acid co-treated with Cacodylic Acid] affects the expression of RPPH1 mRNA (PMID 34876320)
- [sodium arsenate co-treated with sodium arsenite co-treated with monomethylarsonic acid co-treated with Cacodylic Acid] results in decreased expression of RSKR mRNA (PMID 34876320)
- [sodium arsenate co-treated with sodium arsenite co-treated with monomethylarsonic acid co-treated with Cacodylic Acid] results in increased expression of RUBCNL mRNA (PMID 34876320)
- [sodium arsenate co-treated with sodium arsenite co-treated with monomethylarsonic acid co-treated with Cacodylic Acid] results in increased expression of RYR1 mRNA (PMID 34876320)
- [sodium arsenate co-treated with sodium arsenite co-treated with monomethylarsonic acid co-treated with Cacodylic Acid] results in increased expression of RYR3 mRNA (PMID 34876320)
- [sodium arsenate co-treated with sodium arsenite co-treated with monomethylarsonic acid co-treated with Cacodylic Acid] results in increased expression of S100G mRNA (PMID 34876320)
- [sodium arsenate co-treated with sodium arsenite co-treated with monomethylarsonic acid co-treated with Cacodylic Acid] results in increased expression of S1PR4 mRNA (PMID 34876320)
- [sodium arsenate co-treated with sodium arsenite co-treated with monomethylarsonic acid co-treated with Cacodylic Acid] results in increased expression of SACS mRNA (PMID 34876320)
- [sodium arsenate co-treated with sodium arsenite co-treated with monomethylarsonic acid co-treated with Cacodylic Acid] results in increased expression of SAMD4 mRNA (PMID 34876320)
- [sodium arsenate co-treated with sodium arsenite co-treated with monomethylarsonic acid co-treated with Cacodylic Acid] results in increased expression of SAMSN1 mRNA (PMID 34876320)
- [sodium arsenate co-treated with sodium arsenite co-treated with monomethylarsonic acid co-treated with Cacodylic Acid] results in increased expression of SASH3 mRNA (PMID 34876320)
- [sodium arsenate co-treated with sodium arsenite co-treated with monomethylarsonic acid co-treated with Cacodylic Acid] results in increased expression of SCEL mRNA (PMID 34876320)
- [sodium arsenate co-treated with sodium arsenite co-treated with monomethylarsonic acid co-treated with Cacodylic Acid] results in increased expression of SCN4A mRNA (PMID 34876320)
- [sodium arsenate co-treated with sodium arsenite co-treated with monomethylarsonic acid co-treated with Cacodylic Acid] results in decreased expression of SECTM1A mRNA (PMID 34876320)
- [sodium arsenate co-treated with sodium arsenite co-treated with monomethylarsonic acid co-treated with Cacodylic Acid] results in increased expression of SELL mRNA (PMID 34876320)
- [sodium arsenate co-treated with sodium arsenite co-treated with monomethylarsonic acid co-treated with Cacodylic Acid] results in decreased expression of SEMA7A mRNA (PMID 34876320)
- [sodium arsenate co-treated with sodium arsenite co-treated with monomethylarsonic acid co-treated with Cacodylic Acid] results in increased expression of SERPINA1B mRNA (PMID 34876320)
- [sodium arsenate co-treated with sodium arsenite co-treated with monomethylarsonic acid co-treated with Cacodylic Acid] results in decreased expression of SERPINC1 mRNA (PMID 34876320)
- [sodium arsenate co-treated with sodium arsenite co-treated with monomethylarsonic acid co-treated with Cacodylic Acid] results in increased expression of SERPINF2 mRNA (PMID 34876320)
- [sodium arsenate co-treated with sodium arsenite co-treated with monomethylarsonic acid co-treated with Cacodylic Acid] results in increased expression of SFRP4 mRNA (PMID 34876320)
- [sodium arsenate co-treated with sodium arsenite co-treated with monomethylarsonic acid co-treated with Cacodylic Acid] results in decreased expression of SGK1 mRNA (PMID 34876320)
- [sodium arsenate co-treated with sodium arsenite co-treated with monomethylarsonic acid co-treated with Cacodylic Acid] results in increased expression of SH3D21 mRNA (PMID 34876320)
- [sodium arsenate co-treated with sodium arsenite co-treated with monomethylarsonic acid co-treated with Cacodylic Acid] results in decreased expression of SHROOM4 mRNA (PMID 34876320)
- [sodium arsenate co-treated with sodium arsenite co-treated with monomethylarsonic acid co-treated with Cacodylic Acid] results in increased expression of SIGLECG mRNA (PMID 34876320)
- [sodium arsenate co-treated with sodium arsenite co-treated with monomethylarsonic acid co-treated with Cacodylic Acid] results in increased expression of SLAMF1 mRNA (PMID 34876320)
- [sodium arsenate co-treated with sodium arsenite co-treated with monomethylarsonic acid co-treated with Cacodylic Acid] results in increased expression of SLAMF6 mRNA (PMID 34876320)
- [sodium arsenate co-treated with sodium arsenite co-treated with monomethylarsonic acid co-treated with Cacodylic Acid] results in increased expression of SLAMF7 mRNA (PMID 34876320)
- [sodium arsenate co-treated with sodium arsenite co-treated with monomethylarsonic acid co-treated with Cacodylic Acid] results in decreased expression of SLC10A1 mRNA (PMID 34876320)
- [sodium arsenate co-treated with sodium arsenite co-treated with monomethylarsonic acid co-treated with Cacodylic Acid] results in decreased expression of SLC10A6 mRNA (PMID 34876320)
- [sodium arsenate co-treated with sodium arsenite co-treated with monomethylarsonic acid co-treated with Cacodylic Acid] results in increased expression of SLC13A1 mRNA (PMID 34876320)
- [sodium arsenate co-treated with sodium arsenite co-treated with monomethylarsonic acid co-treated with Cacodylic Acid] results in increased expression of SLC14A1 mRNA (PMID 34876320)
